PLX-4720
Type: chemical
Organism: Homo sapiens
Identifier: CHEBI:90295

Targets:
- PLX-4720 (chemical) down-regulates the activity of BRAF by chemical inhibition. PMID 22037378